Events in order:
1. Key event: Abnormal, Foraging activity and behavior [individual level]
2. Key event: Weakened, Colony [population level]
3. Adverse outcome: Death/Failure, Colony [population level]

Causal links:
- Abnormal, Foraging activity and behavior leads to Weakened, Colony (adjacent)
- Weakened, Colony leads to Death/Failure, Colony (adjacent)

Name: Varroa mite infestation contributes to abnormal foraging leading to colony loss/failure
Adverse outcome pathway 180, AOP-Wiki. Short name: Varroa mite and abnormal foraging leads to colony loss/failure